thiamine diphosphate salvage II

Organism: Escherichia coli K-12 MG1655
Source: EcoCyc 27.1

Steps:
[hydroxymethylpyrimidine salvage]
1. ATP + 4-amino-2-methyl-5-pyrimidinemethanol => H+ + ADP + 4-amino-2-methyl-5-(phosphooxymethyl)pyrimidine (EC 2.7.1.49; OHMETPYRKIN-RXN)
   enzyme: hydroxymethylpyrimidine kinase, encoded by pdxK (b2418); inhibited by pyridoxine (competitive), 4-amino-2-methyl-5-pyrimidinemethanol (competitive); Km 4-amino-2-methyl-5-pyrimidinemethanol 110 µM, 4-amino-2-methyl-5-pyrimidinemethanol 33.5 µM, ATP 143.1 µM; kcat ATP 0.43 /s; evidence: experimental, PMID 8885414, 2540841
   enzyme: hydroxymethylpyrimidine kinase, encoded by thiD (b2103); inhibited by pyridoxine (competitive); Km 4-amino-2-methyl-5-pyrimidinemethanol 150 µM; kcat 4-amino-2-methyl-5-pyrimidinemethanol 0.86 /s; evidence: experimental, PMID 10075431
2. 4-amino-2-methyl-5-(phosphooxymethyl)pyrimidine + ATP => 4-amino-2-methyl-5-(diphosphomethyl)pyrimidine + ADP (EC 2.7.4.7; PYRIMSYN3-RXN)
   enzyme: phosphomethylpyrimidine kinase, encoded by thiD (b2103); Km 4-amino-2-methyl-5-(phosphooxymethyl)pyrimidine 23.3 µM, ATP 193 µM; kcat ATP 0.07 /s; evidence: experimental, PMID 10075431
3. ATP + 5-(2-hydroxyethyl)-4-methylthiazole => H+ + ADP + 4-methyl-5-(2-phosphooxyethyl)thiazole (EC 2.7.1.50; THIAZOLSYN3-RXN)
   enzyme: hydroxyethylthiazole kinase, encoded by thiM (b2104); cofactors: Mg2+, Co2+; evidence: experimental, PMID 2542220, 26634770. Note: Various nucleotides can serve as the phosphate donor; dATP yields the highest specific activity with Mg2+ as the divalent cation. Co2+ supports higher specific activity than Mg2+, with TTP yielding the highest specific activity [PMID 26634770].
4. H+ + 4-methyl-5-(2-phosphooxyethyl)thiazole + 4-amino-2-methyl-5-(diphosphomethyl)pyrimidine => thiamine phosphate + diphosphate (EC 2.5.1.3; THI-P-SYN-RXN)
   enzyme: thiamine phosphate synthase, encoded by thiE (b3993); cofactors: Mg2+; inhibited by diphosphate, ATP, GTP, UTP, acetyl phosphate, phosphoenolpyruvate, ADP, CTP, creatine-phosphate; Km 4-amino-2-methyl-5-(diphosphomethyl)pyrimidine 1 µM, 4-methyl-5-(2-phosphooxyethyl)thiazole 2 µM; evidence: experimental, PMID 4580841
   follows step 2
5. thiamine phosphate + ATP => thiamine diphosphate + ADP (EC 2.7.4.16; THI-P-KIN-RXN)
   enzyme: thiamine monophosphate kinase, encoded by thiL (b0417); cofactors: Mg2+; activated by K+, Rb+ (allosteric), ammonium; inhibited by ADP, N-ethylmaleimide, diphosphate, AMP (noncompetitive), pyrithiamine phosphate (competitive), p-chloromercuribenzoate, EDTA; Km ATP 270 µM, thiamine phosphate 11 µM; evidence: experimental, PMID 6284709, 4567662

Genes (5): pdxK, thiD, thiM, thiE, thiL

Identifier: PWY-6897
Synonyms: thiamin salvage II
Pathway class: Thiamin Salvage
Sub-pathways: hydroxymethylpyrimidine salvage
Linked pathways: 4-amino-2-methyl-5-pyrimidinemethanol -> salvage; 5-(2-hydroxyethyl)-4-methylthiazole -> salvage

Summary:
General Background

Thiamine diphosphate, also known as vitamin B1, is known to play a fundamental role in energy metabolism. It is an essential cofactor for a variety of enzymes such as transketolase, pyruvate dehydrogenase, pyruvate decarboxylase, and α-ketoglutarate dehydrogenase [PMID 15326535]. Its discovery followed from the original early research on the anti-beriberi factor found in rice bran. Beriberi, a neurological disease, was particularly prevalent in Asia, where the refining of rice resulted in the removal of the thiamine-containing husk [PMID 8710215]. Thiamine is synthesized de novo by microorganisms, plants and some lower eukaryotes (e.g. Plasmodium), but not by higher eukaryotes, which must obtain it through their diet.

About This Pathway

Since the de novo biosynthesis of thiamine diphosphate is a very complex process, many organisms possess various salvage pathways that enable them to rescue thiamine fragments obtained from the environment. This pathway describes the salvage of two thiamine degradation compounds, 5-(2-hydroxyethyl)-4-methylthiazole and 4-amino-2-methyl-5-pyrimidinemethanol (HMP).

The key enzyme of the pathway is hydroxyethylthiazole kinase, an enzyme that phosphorylates the degradation product 5-(2-hydroxyethyl)-4-methylthiazole, turning it into the phosphorylated form that it a part of the de novo biosynthetic pathway.

HMP is processed by ThiD, a bifunctional enzyme that also takes part in the biosynthetic pathway. The enzyme phosphorylates HMP into 4-amino-2-methyl-5-(phosphooxymethyl)pyrimidine, already an intermediate of the biosynthetic pathway, and continues to add another phosphate, resulting in 4-amino-2-methyl-5-(diphosphomethyl)pyrimidine, the other substrate of thiamine phosphate synthase.

The rest of the pathway is identical to the biosynthetic pathway: thiamine phosphate synthase catalyzes the coupling of the thiazole and pyrimidine moieties, while thiamine monophosphate kinase adds another phosphate group, generating the active form thiamine diphosphate.
